Organism: Mus musculus
Source: PhosphoSitePlus regulatory sites

Modified sites with a known effect (1):
- S30 phosphorylation: RNLLEDDsDEEEDFF | function: molecular association, regulation; intracellular localization | protein binding: PACS-1 (induced) | PMID 14608369

Protein: Vamp4 (vesicle-associated membrane protein 4)
Protein type: Membrane protein, integral; Vesicle
UniProt: O70480
